Mitotane
Alligator mississippiensis, Comparative Toxicogenomics Database, MeSH D008939

Interactions in context:
- Mitotane inhibits the reaction [Estradiol binds to ESR1 protein] (PMID 9118873)
